Regulated entity: GPM6A
Type: protein
Organism: Homo sapiens
Identifier: P51674
Protein name: Neuronal membrane glycoprotein M6-a

Curated causal relations that act on it:
1. PRKCA (Protein kinase C alpha type) up-regulates the activity of GPM6A by phosphorylation at Thr10 (ENMEEGQtQKGCFEC).
  Evidence (PMID 12359212; Rattus norvegicus, PC-12 cell): In summary, a CNS neuron-specific membrane glycoprotein, M6a, could act as a novel NGF-gated Ca2+ channel through the phosphorylation with PKC and augments [Ca2+]i in M6a-S cells.